RGS7: pathway-derived functional interactions
Reactome functional interaction network. Organism: Homo sapiens.

- RGS7 acts on [activation, catalysis, same complex, shared input] GNAI1, GNAI2, GNAI3.
- RGS7 acts on [activation, same complex, shared input] GNAT3.
- RGS7 acts on [catalysis] GNAO1.
- RGS7 is functionally linked, without direction, to [same complex, shared input] CCT2, CCT3, CCT4, CCT5, CCT6A, CCT7, CCT8, GNB5, TCP1.